Relations of Homo sapiens 2-cis,6-trans,10-trans-geranylgeranyl diphosphate in Recon X, through Pathway Commons
The pairs below are inferred automatically from reactions and complexes. Any citations are for those, not for the pair itself.

2-cis,6-trans,10-trans-geranylgeranyl diphosphate is produced from 2-trans,6-trans-farnesyl diphosphate(3-); isopentenyl diphosphate(3-).
2-cis,6-trans,10-trans-geranylgeranyl diphosphate reacts with isopentenyl diphosphate(3-).